ciprofibrate-coenzyme A
Homo sapiens, Comparative Toxicogenomics Database, MeSH C051514

Interactions in context:
- ciprofibrate-coenzyme A binds to and results in decreased activity of GSTA1 protein (PMID 10542059)
